Organism: Homo sapiens
Source: DisGeNet, disease

Members (4):
- DVL1, DVL3, FZD2, WNT5A

Category: Robinow Syndrome